Organism: Deinococcus radiodurans (strain ATCC 13939 / DSM 20539 / JCM 16871 / CCUG 27074 / LMG 4051 / NBRC 15346 / NCIMB 9279 / VKM B-1422 / R1)

Member: Phosphatidylglycerol--prolipoprotein diacylglyceryl transferase, gene lgt (DR_0807), UniProt Q9RW62, EC 2.5.1.145
  L-cysteinyl-[prolipoprotein] + a 1,2-diacyl-sn-glycero-3-phospho-(1'-sn-glycerol) = an S-1,2-diacyl-sn-glyceryl-L-cysteinyl-[prolipoprotein] + sn-glycerol 1-phosphate + H(+) [RHEA:56712]
  Location: Cell membrane; Multi-pass membrane protein
  Function: Catalyzes the transfer of the diacylglyceryl group from phosphatidylglycerol to the sulfhydryl group of the N-terminal cysteine of a prolipoprotein, the first step in the formation of mature lipoproteins.
  Evidence for the pathway: by sequence model

Pathway: lipoprotein biosynthesis (diacylglyceryl transfer) (protein modification) in Deinococcus radiodurans (strain ATCC 13939 / DSM 20539 / JCM 16871 / CCUG 27074 / LMG 4051 / NBRC 15346 / NCIMB 9279 / VKM B-1422 / R1).
